AtIPCS3, inositol phosphorylceramide synthase 3 (Arabidopsis thaliana)
============================================================

Lipid-related gene in the LIPID MAPS Proteome Database (LMP010823). Gene ID 817501. UniProt Q56Y01.

Synonyms: Arabidopsis Inositol phosphorylceramide synthase 3; AtIPCS3
Alternate names: inositol phosphorylceramide synthase 3
EC Number: 2.7.8.-
Summary: Inositol phosphorylceramide synthase
Function: Catalyzes the transfer of the phosphorylinositol group from phosphatidylinositol (PI) to phytoceramide, an essential step in sphingolipid biosynthesis. {ECO:0000269 PubMed:20309609}.
Similarity: Belongs to the sphingomyelin synthase family. {ECO:0000305}.
Subcellular Location: Membrane {ECO:0000305}; Multi-pass membrane protein {ECO:0000305}.
Tissue Specificity: Mostly expressed in stems and flowers, and, to a lower extent, in leaves, roots and siliques. {ECO:0000269 PubMed:20309609}.
BioCyc pathways: sphingolipid biosynthesis (plants)
GO function: inositol phosphoceramide synthase activity (IDA)
GO process: sphingolipid biosynthetic process (IDA)
GO component: integral component of membrane (IEA)
Domains: Sphingomyelin synthase-like domain